MNXR159061: Beta-ketoacyl CoA thiolase (22:0)

Reaction: 3-oxo-docosanoyl-CoA + CoA = eicosanoyl-CoA + acetyl-CoA
Not balanced or not checked.
Compounds:
- 3-oxo-docosanoyl-CoA (MNXM1091874; biggM:3odocoscoa)
- CoA (MNXM727276; chebi:57287), C21H32N7O16P3S, charge -4, SMILES CC(C)(COP(=O)([O-])OP(=O)([O-])OC[C@H]1O[C@@H](N2C=NC3=C2N=CN=C3N)[C@H](O)[C@@H]1OP(=O)([O-])[O-])[C@@H](O)C(=O)NCCC(=O)NCCS
- eicosanoyl-CoA (MNXM1103962; chebi:57380), C41H70N7O17P3S, charge -4, SMILES CCCCCCCCCCCCCCCCCCCC(=O)SCCNC(=O)CCNC(=O)[C@H](O)C(C)(C)COP(=O)([O-])OP(=O)([O-])OC[C@H]1O[C@@H](N2C=NC3=C2N=CN=C3N)[C@H](O)[C@@H]1OP(=O)([O-])[O-]
- acetyl-CoA (MNXM1104266; chebi:57288), C23H34N7O17P3S, charge -4, SMILES CC(=O)SCCNC(=O)CCNC(=O)[C@H](O)C(C)(C)COP(=O)([O-])OP(=O)([O-])OC[C@H]1O[C@@H](N2C=NC3=C2N=CN=C3N)[C@H](O)[C@@H]1OP(=O)([O-])[O-]

The same reaction in each source database:
- BiGG KAT220_x (Beta-ketoacyl CoA thiolase (22:0)): Acetyl-CoA + Arachidyl coenzyme A = Coenzyme A + 3-oxo-docosanoyl-CoA
